A KEGG organism pathway
Organism: Homo sapiens (human) (Eukaryotes > Animals > Mammals > Primates)

[Interactions and regulation]
  D-Fructose activates PIK3CA group (PIK3CA, PIK3CB, PIK3CD, PIK3R1, PIK3R2, PIK3R3).
  PIK3CA group activates Phosphatidylinositol-3,4,5-trisphosphate.
  Phosphatidylinositol-3,4,5-trisphosphate activates AKT3/AKT1/AKT2.
  AKT3/AKT1/AKT2 indirectly activates SLC2A5.
  The complex of TAS1R2 + TAS1R3 activates GNAT3.
  GNAT3 activates PLCB1 group (PLCB1, PLCB2, PLCB3, PLCB4).
  PLCB1 group activates Diacylglycerol.
  Diacylglycerol activates PRKCB.
  PRKCB indirectly activates SLC2A2.

[Genes]
  AKT3 (10000): AKT serine/threonine kinase 3 [K04456; EC 2.7.11.1]
  P3R3URF-PIK3R3 (110117499): P3R3URF-PIK3R3 readthrough [K02649]
  AKT1 (207): AKT serine/threonine kinase 1 [K04456; EC 2.7.11.1]
  AKT2 (208): AKT serine/threonine kinase 2 [K04456; EC 2.7.11.1]
  PLCB1 (23236): phospholipase C beta 1 [K05858; EC 3.1.4.11]
  ATP1B4 (23439): ATPase Na+/K+ transporting family member beta 4 [K01540]
  G6PC1 (2538): glucose-6-phosphatase catalytic subunit 1 [K01084; EC 3.1.3.9]
  SLC37A4 (2542): solute carrier family 37 member 4 [K08171]
  AMY1A (276): amylase alpha 1A [K01176; EC 3.2.1.1]
  AMY1B (277): amylase alpha 1B [K01176; EC 3.2.1.1]
  AMY1C (278): amylase alpha 1C [K01176; EC 3.2.1.1]
  AMY2A (279): amylase alpha 2A [K01176; EC 3.2.1.1]
  AMY2B (280): amylase alpha 2B [K01176; EC 3.2.1.1]
  HK1 (3098): hexokinase 1 [K00844; EC 2.7.1.1]
  HK2 (3099): hexokinase 2 [K00844; EC 2.7.1.1]
  HK3 (3101): hexokinase 3 [K00844; EC 2.7.1.1]
  GNAT3 (346562): G protein subunit alpha transducin 3 [K19729]
  LCT (3938): lactase [K01229; EC 3.2.1.108, 3.2.1.62]
  ATP1A1 (476): ATPase Na+/K+ transporting subunit alpha 1 [K01539; EC 7.2.2.13]
  ATP1A2 (477): ATPase Na+/K+ transporting subunit alpha 2 [K01539; EC 7.2.2.13]
  ATP1A3 (478): ATPase Na+/K+ transporting subunit alpha 3 [K01539; EC 7.2.2.13]
  ATP1A4 (480): ATPase Na+/K+ transporting subunit alpha 4 [K01539; EC 7.2.2.13]
  ATP1B1 (481): ATPase Na+/K+ transporting subunit beta 1 [K01540]
  ATP1B2 (482): ATPase Na+/K+ transporting subunit beta 2 [K01540]
  ATP1B3 (483): ATPase Na+/K+ transporting subunit beta 3 [K01540]
  FXYD2 (486): FXYD domain containing ion transport regulator 2 [K01538]
  PIK3CA (5290): phosphatidylinositol-4,5-bisphosphate 3-kinase catalytic subunit alpha [K00922; EC 2.7.1.153]
  PIK3CB (5291): phosphatidylinositol-4,5-bisphosphate 3-kinase catalytic subunit beta [K00922; EC 2.7.1.153]
  PIK3CD (5293): phosphatidylinositol-4,5-bisphosphate 3-kinase catalytic subunit delta [K00922; EC 2.7.1.153]
  PIK3R1 (5295): phosphoinositide-3-kinase regulatory subunit 1 [K02649]
  PIK3R2 (5296): phosphoinositide-3-kinase regulatory subunit 2 [K02649]
  PLCB2 (5330): phospholipase C beta 2 [K05858; EC 3.1.4.11]
  PLCB3 (5331): phospholipase C beta 3 [K05858; EC 3.1.4.11]
  PLCB4 (5332): phospholipase C beta 4 [K05858; EC 3.1.4.11]
  PRKCB (5579): protein kinase C beta [K19662; EC 2.7.11.13]
  G6PC2 (57818): glucose-6-phosphatase catalytic subunit 2 [K01084; EC 3.1.3.9]
  SI (6476): sucrase-isomaltase [K01203; EC 3.2.1.48, 3.2.1.10]
  SLC2A2 (6514): solute carrier family 2 member 2 [K07593]
  SLC2A5 (6518): solute carrier family 2 member 5 [K08143]
  SLC5A1 (6523): solute carrier family 5 member 1 [K14158]
  CACNA1D (776): calcium voltage-gated channel subunit alpha1 D [K04851]
  HKDC1 (80201): hexokinase domain containing 1 [K00844; EC 2.7.1.1]
  TAS1R2 (80834): taste 1 receptor member 2 [K04625]
  TAS1R3 (83756): taste 1 receptor member 3 [K04626]
  PIK3R3 (8503): phosphoinositide-3-kinase regulatory subunit 3 [K02649]
  MGAM (8972): maltase-glucoamylase [K12047; EC 3.2.1.20, 3.2.1.3]
  G6PC3 (92579): glucose-6-phosphatase catalytic subunit 3 [K01084; EC 3.1.3.9]
  MGAM2 (93432): maltase-glucoamylase 2 (putative) [K12047; EC 3.2.1.20, 3.2.1.3]

[Compounds on the reference map, across all species]
CO2; D-Glucose; Acetate; Calcium cation; Sucrose; D-Glucose 6-phosphate; D-Fructose; D-Galactose; Propanoate; Diacylglycerol; Maltose; Potassium cation; Lactose; Butanoic acid; Hydrogen; Starch; Xylan; Pectin; Cellulose; Sodium cation; Fructan; Maltotriose; Limit dextrin; Phosphatidylinositol-3,4,5-trisphosphate; Gum arabic; Saccharin sodium anhydrous; Sucralose

Name of this pathway: Carbohydrate digestion and absorption - Homo sapiens (human)
KEGG pathway hsa04973
Class: Organismal Systems > Digestive system

Dietary carbohydrate in humans and omnivorous animals is a major nutrient. The carbohydrates that we ingest vary from the lactose in milk to complex carbohydrates. These carbohydrates are digested to monosaccharides, mostly glucose, galactose and fructose, prior to absorption in the small intestine. Glucose and galactose are initially transported into the enterocyte by SGLT1 located in the apical brush border membrane and then exit through the basolateral membrane by either GLUT2 or exocytosis. In a new model of intestinal glucose absorption, transport by SGLT1 induces rapid insertion and activation of GLUT2 in the brush border membrane by a PKC betaII-dependent mechanism. Moreover, trafficking of apical GLUT2 is rapidly up-regulated by glucose and artificial sweeteners, which act through T1R2 + T1R3/alpha-gustducin to activate PLC-beta2 and PKC-beta II. Fructose is transported separately by the brush border GLUT5 and then released out of the enterocyte into the blood by GLUT2.

[Drugs]
  Acarbose (JAN/USAN/INN); Miglitol (JP18/USAN/INN); Voglibose (JP18/USAN/INN); Aspartame (NF/INN); Sacrosidase (USAN); Acesulfame potassium (NF); Aspartame acesulfame (NF); Emiglitate (JAN/INN); Sotagliflozin (USAN/INN)

[Related pathways]
  Tight junction; Taste transduction; Salivary secretion; Pancreatic secretion

[References]
  Drozdowski LA and Thomson AB. Intestinal sugar transport. World J Gastroenterol 12:1657-70 (2006) doi:10.3748/wjg.v12.i11.1657
  Wright EM et al. Intestinal absorption in health and disease--sugars. Best Pract Res Clin Gastroenterol 17:943-56 (2003) doi:10.1016/S1521-6918(03)00107-0
  Kellett GL et al. Sugar absorption in the intestine: the role of GLUT2. Annu Rev Nutr 28:35-54 (2008) doi:10.1146/annurev.nutr.28.061807.155518
  Mace OJ et al. An energy supply network of nutrient absorption coordinated by calcium and T1R taste receptors in rat small intestine. J Physiol 587:195-210 (2009) doi:10.1113/jphysiol.2008.159616
  Kellett GL and Brot-Laroche E. Apical GLUT2: a major pathway of intestinal sugar absorption. Diabetes 54:3056-62 (2005) doi:10.2337/diabetes.54.10.3056
  Goodman BE. Insights into digestion and absorption of major nutrients in humans. Adv Physiol Educ 34:44-53 (2010) doi:10.1152/advan.00094.2009
  Wright EM et al. Active sugar transport in health and disease. J Intern Med 261:32-43 (2007) doi:10.1111/j.1365-2796.2006.01746.x
  Santer R et al. Intestinal glucose transport: evidence for a membrane traffic-based pathway in humans. Gastroenterology 124:34-9 (2003) doi:10.1053/gast.2003.50009
  Stumpel F et al. Normal kinetics of intestinal glucose absorption in the absence of GLUT2: evidence for a transport pathway requiring glucose phosphorylation and transfer into the endoplasmic reticulum. Proc Natl Acad Sci U S A 98:11330-5 (2001) doi:10.1073/pnas.211357698
  Wright EM et al. Surprising versatility of Na+-glucose cotransporters: SLC5. Physiology (Bethesda) 19:370-6 (2004) doi:10.1152/physiol.00026.2004
  Uldry M and Thorens B. The SLC2 family of facilitated hexose and polyol transporters. Pflugers Arch 447:480-9 (2004) doi:10.1007/s00424-003-1085-0
  Van Beers EH et al. Intestinal brush border glycohydrolases: structure, function, and development. Crit Rev Biochem Mol Biol 30:197-262 (1995) PMID:7555019
  Marsh MN. Digestive-absorptive functions of the enterocyte. Ann R Coll Surg Engl 48:356-68 (1971) PMID:5089892
  Guarner F and Malagelada JR. Gut flora in health and disease. Lancet 361:512-9 (2003) doi:10.1016/S0140-6736(03)12489-0
  Topping DL and Clifton PM. Short-chain fatty acids and human colonic function: roles of resistant starch and nonstarch polysaccharides. Physiol Rev 81:1031-64 (2001) doi:10.1152/physrev.2001.81.3.1031
